Pex7 (MGI:MGI:1321392)
GO-CAM causal activity model. Organism: Mus musculus.

Annotated activities:
- Pex7 acts causally upstream of or within endochondral ossification [PMID 12915479]
- Pex7 acts causally upstream of or within protein import into peroxisome matrix [GO_REF:0000008]
- Pex7 acts causally upstream of or within protein targeting to peroxisome [PMID 12915479]
- Pex7 acts causally upstream of or within fatty acid beta-oxidation [PMID 12915479]
- Pex7 acts causally upstream of or within neuron migration [PMID 12915479]
Other statements:
- Pex7 (located in cytosol (part of fibroblast)) [PMID 9090381]